EDN2
Organism: Homo sapiens
Protein name: Endothelin-2

Receptors in cell-cell communication lists:
- EDNRA (Endothelin-1 receptor): listed by Baccin 2019 (via LIANA), CellCall (via LIANA), CellChatDB (via LIANA), CellChatDB v2, CellPhoneDB (via LIANA), CellPhoneDB v5, CellTalkDB, Cellinker (via LIANA), ConnectomeDB2025, EMBRACE (via LIANA), Guide to Pharmacology (via LIANA), ICELLNET (via LIANA), ICELLNET v2, Kirouac 2010 (via LIANA), LIANA consensus, LRdb, NicheNet v1, NicheNet v2, OmniPath ligrecextra, Pavlicev 2017, Ramilowski 2015, connectomeDB2020, iTALK; EDN signalling; secreted signaling; KEGG: hsa04080; Signaling by Endothelin; ligand-receptor; Vasoconstrictor peptide; secreted ligand; inferred from the human pair; literature supported; stimulation; PMID 15629009, 8440682, 2175397, 9082970, 7647976
- EDNRB (Endothelin receptor type B): listed by Baccin 2019 (via LIANA), CellChatDB (via LIANA), CellChatDB v2, CellPhoneDB v5, CellTalkDB, Cellinker (via LIANA), ConnectomeDB2025, EMBRACE (via LIANA), ICELLNET v2, LIANA consensus, LRdb, NicheNet v1, NicheNet v2, OmniPath ligrecextra, Pavlicev 2017, Ramilowski 2015, connectomeDB2020, iTALK; EDN signalling; secreted signaling; KEGG: hsa04080; Signaling by Endothelin; ligand-receptor; Vasoconstrictor peptide; secreted ligand; inferred from the human pair; literature supported; predicted; PMID 15629009, 8440682, 14659083, 8001158, 2175397, 18199583
- KEL (Kell blood group glycoprotein): listed by Baccin 2019 (via LIANA), CellTalkDB, Cellinker (via LIANA), EMBRACE (via LIANA), LIANA consensus, LRdb, OmniPath ligrecextra, Ramilowski 2015, connectomeDB2020, iTALK; secreted ligand; literature supported; PMID 10438732
- ADRA1A (Alpha-1A adrenergic receptor): listed by NicheNet v1; predicted
- ADRA1B (Alpha-1B adrenergic receptor): listed by NicheNet v1; predicted
- ADRA1D (Alpha-1D adrenergic receptor): listed by NicheNet v1; predicted
- AGTR1 (Type-1 angiotensin II receptor): listed by NicheNet v1; predicted
- AVPR1A (Vasopressin V1a receptor): listed by NicheNet v1; predicted
- AVPR1B (Vasopressin V1b receptor): listed by NicheNet v1; predicted
- BDKRB1 (B1 bradykinin receptor): listed by NicheNet v1; predicted
- BDKRB2 (B2 bradykinin receptor): listed by NicheNet v1; predicted
- CASR (Extracellular calcium-sensing receptor): listed by NicheNet v1; predicted
- CCKAR (Cholecystokinin receptor type A): listed by NicheNet v1; predicted
- CCKBR (Gastrin/cholecystokinin type B receptor): listed by NicheNet v1; predicted
- CHRM1 (Muscarinic acetylcholine receptor M1): listed by NicheNet v1; predicted
- CHRM3 (Muscarinic acetylcholine receptor M3): listed by NicheNet v1; predicted
- CHRM5 (Muscarinic acetylcholine receptor M5): listed by NicheNet v1; predicted
- CYSLTR1 (Cysteinyl leukotriene receptor 1): listed by NicheNet v1; predicted
- CYSLTR2 (Cysteinyl leukotriene receptor 2): listed by NicheNet v1; predicted
- F2R (Proteinase-activated receptor 1): listed by NicheNet v1; predicted
- F2RL1 (Proteinase-activated receptor 2): listed by NicheNet v1; predicted
- F2RL2 (Proteinase-activated receptor 3): listed by NicheNet v1; predicted
- F2RL3 (Proteinase-activated receptor 4): listed by NicheNet v1; predicted
- FFAR1 (Free fatty acid receptor 1): listed by NicheNet v1; predicted
- FFAR2 (Free fatty acid receptor 2): listed by NicheNet v1; predicted
- FFAR3 (Free fatty acid receptor 3): listed by NicheNet v1; predicted
- FPR2 (N-formyl peptide receptor 2): listed by NicheNet v1; predicted
- GCGR (Glucagon receptor): listed by NicheNet v1; predicted
- GHSR (Growth hormone secretagogue receptor type 1): listed by NicheNet v1; predicted
- GNRHR (Gonadotropin-releasing hormone receptor): listed by NicheNet v1; predicted
- GPR132 (Probable G protein-coupled receptor 132): listed by NicheNet v1; predicted
- GPR17 (Uracil nucleotide/cysteinyl leukotriene receptor): listed by NicheNet v1; predicted
- GPR4 (G protein-coupled receptor 4): listed by NicheNet v1; predicted
- GPR65 (G protein-coupled receptor 65): listed by NicheNet v1; predicted
- GPR68 (G protein-coupled receptor 68): listed by NicheNet v1; predicted
- GPRC6A (G protein-coupled receptor family C group 6 member A): listed by NicheNet v1; predicted
- GRM1 (Metabotropic glutamate receptor 1): listed by NicheNet v1; predicted
- GRM5 (Metabotropic glutamate receptor 5): listed by NicheNet v1; predicted
- GRPR (Gastrin-releasing peptide receptor): listed by NicheNet v1; predicted
- HCRTR1 (Orexin/Hypocretin receptor type 1): listed by NicheNet v1; predicted
- HCRTR2 (Orexin receptor type 2): listed by NicheNet v1; predicted
- HRH1 (Histamine H1 receptor): listed by NicheNet v1; predicted
- HTR2A (5-hydroxytryptamine receptor 2A): listed by NicheNet v1; predicted
- HTR2B (5-hydroxytryptamine receptor 2B): listed by NicheNet v1; predicted
- HTR2C (5-hydroxytryptamine receptor 2C): listed by NicheNet v1; predicted
- KISS1R (KiSS-1 receptor): listed by NicheNet v1; predicted
- LPAR1 (Lysophosphatidic acid receptor 1): listed by NicheNet v1; predicted
- LPAR2 (Lysophosphatidic acid receptor 2): listed by NicheNet v1; predicted
- LPAR3 (Lysophosphatidic acid receptor 3): listed by NicheNet v1; predicted
- LPAR4 (Lysophosphatidic acid receptor 4): listed by NicheNet v1; predicted
- LPAR5 (Lysophosphatidic acid receptor 5): listed by NicheNet v1; predicted
- LPAR6 (Lysophosphatidic acid receptor 6): listed by NicheNet v1; predicted
- LTB4R (Leukotriene B4 receptor 1): listed by NicheNet v1; predicted
- LTB4R2 (Leukotriene B4 receptor 2): listed by NicheNet v1; predicted
- MCHR1 (Melanin-concentrating hormone receptor 1): listed by NicheNet v1; predicted
- NMBR (Neuromedin-B receptor): listed by NicheNet v1; predicted
- NMUR1 (Neuromedin-U receptor 1): listed by NicheNet v1; predicted
- NMUR2 (Neuromedin-U receptor 2): listed by NicheNet v1; predicted
- NPFFR1 (Neuropeptide FF receptor 1): listed by NicheNet v1; predicted
- NPFFR2 (Neuropeptide FF receptor 2): listed by NicheNet v1; predicted
- NPSR1 (Neuropeptide S receptor): listed by NicheNet v1; predicted
- NTSR1 (Neurotensin receptor type 1): listed by NicheNet v1; predicted
- NTSR2 (Neurotensin receptor type 2): listed by NicheNet v1; predicted
- OPN4 (Melanopsin): listed by NicheNet v1; predicted
- OXTR (Oxytocin receptor): listed by NicheNet v1; predicted
- P2RY1 (P2Y purinoceptor 1): listed by NicheNet v1; predicted
- P2RY10 (Putative P2Y purinoceptor 10): listed by NicheNet v1; predicted
- P2RY2 (P2Y purinoceptor 2): listed by NicheNet v1; predicted
- P2RY6 (P2Y purinoceptor 6): listed by NicheNet v1; predicted
- PROKR1 (Prokineticin receptor 1): listed by NicheNet v1; predicted
- PROKR2 (Prokineticin receptor 2): listed by NicheNet v1; predicted
- PTAFR (Platelet-activating factor receptor): listed by NicheNet v1; predicted
- PTGER1 (Prostaglandin E2 receptor EP1 subtype): listed by NicheNet v1; predicted
- PTGFR (Prostaglandin F2-alpha receptor): listed by NicheNet v1; predicted
- QRFPR (Pyroglutamylated RF-amide peptide receptor): listed by NicheNet v1; predicted
- TACR1 (Substance-P receptor): listed by NicheNet v1; predicted
- TACR2 (Substance-K receptor): listed by NicheNet v1; predicted
- TACR3 (Neuromedin-K receptor): listed by NicheNet v1; predicted
- TBXA2R (Thromboxane A2 receptor): listed by NicheNet v1; predicted
- TRHR (Thyrotropin-releasing hormone receptor): listed by NicheNet v1; predicted
- UTS2R (Urotensin-2 receptor): listed by NicheNet v1; predicted
- XCR1 (Chemokine XC receptor 1): listed by NicheNet v1; predicted